Pathway figure: Schematically representing the signal transduction and biological activities induced by androgen in ER-positive breast cancer cells
Paper: Integrins and Actions of Androgen in Breast Cancer. Chung-Che Tsai, et al. Cells. 2023 Sep;12(17). PMC10486718, F1
Candidate Homo sapiens genes, from OCR of the figure and alias matching: EGF, SGK1, SRC, RAC1

Caption: Schematically representing the signal transduction and biological activities induced by androgen in ER-positive breast cancer cells. Endogenous androgen, DHT, activates ER-mediated PI3K/Akt and ERK1/2 signaling pathways to regulate cell proliferation. Moreover, the process of ERK1/2-mediated cell proliferation is controlled by the activation of EGFRs stimulated by EGF, as well as the activation of iAR induced by the synthetic androgen, R1881. Upon EGFRs activation, it not only involves the formation of an association between iAR and Src complex but also triggers cell proliferation through PI3K/Akt/ERK1/2 signaling. Stimulation of mAR by TAC triggers the phosphorylation of FAK and Akt, resulting in enhanced cell apoptosis. In this mAR-mediated apoptosis, SGK1 plays a role in improving the apoptotic effect. Cell motility is downregulated upon mAR activation through the FAK/PI3K/Rac1 signaling pathway. In the absence of AR-driven signaling, EGFR induces PKC-mediated ERK1/2 activation and PN-1 expression to suppress cell motility. ERβ also inhibits cell motility through induction of integrin α1β1. The red arrows indicate Erβ/ integrin α1β1 pathway; The purple arrows indicate EGF/EGFR/PKC/ERK1/2/PN-1 pathway
